Edaravone
Rattus norvegicus, Comparative Toxicogenomics Database, MeSH D000077553

Edaravone results in decreased expression of mRNA:
- Ccl2, Ccl3, Cxcl2, Cxcl3, CXCL8, Icam1, Il1b, Tnf (PMID 15948865)
- Daxx, Fadd (PMID 17967739)
- Cxcl1 (PMID 14654979)
- Hspa1a (PMID 19338546)
- Il6 (PMID 15629865)
- Sele (PMID 17064733)

Edaravone results in decreased expression of protein:
- Ccl2, Mmp2, Rela, Vcam1 (PMID 19381132)
- Casp8, Daxx, Fadd (PMID 17967739)
- Sele, Tnf (PMID 17064733)
- Cxcl1 (PMID 14654979)
- Hspa1a (PMID 19338546)
- Mpo (PMID 19694712)
- Nos2 (PMID 18078833)

Edaravone results in increased expression of mRNA:
- Ern1 (PMID 19558813)
- Nfkbia (PMID 18078833)
- Nos3 (PMID 12969758)

Edaravone results in decreased expression of protein alternative form:
- Icam1 (PMID 16301206)

Edaravone affects the activity of protein:
- Il6 (PMID 18031376)

Edaravone affects the expression of mRNA:
- Mpo (PMID 18031376)

Edaravone results in decreased activity of protein:
- Mpo (PMID 14654979)

Edaravone results in increased degradation of mRNA:
- Nos2 (PMID 18078833)

Edaravone results in increased expression of protein:
- Nos3 (PMID 12969758)

Interactions in context:
- Edaravone inhibits the reaction [Lipopolysaccharides results in decreased expression of AGTR1A mRNA] (PMID 19118600)
- Edaravone inhibits the reaction [Lipopolysaccharides results in increased expression of AGTR2 mRNA] (PMID 19118600)
- Edaravone inhibits the reaction [[IL1B protein results in increased phosphorylation of AKT1 protein] which results in increased expression of IL1R1 mRNA] (PMID 18078833)
- Edaravone inhibits the reaction [[IL1B protein results in increased phosphorylation of AKT1 protein] which results in increased expression of IL1R1 protein] (PMID 18078833)
- Edaravone inhibits the reaction [Hydrogen Peroxide affects the localization of ALOX5 protein] (PMID 18951527)
- Edaravone inhibits the reaction [[Oxygen deficiency co-treated with Glucose deficiency] affects the localization of ALOX5 protein] (PMID 18951527)
- Edaravone inhibits the reaction [APP protein modified form results in decreased expression of BCL2 mRNA] (PMID 26111763)
- Edaravone inhibits the reaction [APP protein modified form results in increased expression of BAX mRNA] (PMID 26111763)
- Edaravone inhibits the reaction [APP protein modified form results in increased expression of CYCS mRNA] (PMID 26111763)
- Edaravone inhibits the reaction [[Pilocarpine co-treated with Lithium] results in increased expression of CASP12 protein] (PMID 21429313)
- Edaravone inhibits the reaction [Paraquat results in increased cleavage of CASP3 protein] (PMID 25947082)
- Edaravone inhibits the reaction [PRNP protein alternative form results in increased activity of CASP3 protein] (PMID 20806394)
- Edaravone inhibits the reaction [lipopolysaccharide, Escherichia coli O111 B4 results in increased expression of CCL12 mRNA] (PMID 12954792)
- Edaravone inhibits the reaction [lipopolysaccharide, Escherichia coli O111 B4 results in increased expression of CCL2 mRNA] (PMID 12954792)
- Edaravone inhibits the reaction [Oxygen deficiency results in increased expression of and results in increased secretion of CCL2 protein] (PMID 18803305)
- Edaravone inhibits the reaction [SDC2 protein results in increased expression of and results in increased secretion of CCL2 protein] (PMID 18803305)
- Edaravone inhibits the reaction [Lipopolysaccharides results in increased expression of CXCL1 protein] (PMID 15629513)
- Edaravone inhibits the reaction [Oxygen deficiency results in increased expression of and results in increased secretion of CXCL12 protein] (PMID 18803305)
- Edaravone inhibits the reaction [SDC2 protein results in increased expression of and results in increased secretion of CXCL12 protein] (PMID 18803305)
- Edaravone inhibits the reaction [lipopolysaccharide, Escherichia coli O111 B4 results in increased expression of CXCL2 mRNA] (PMID 12954792)
- Edaravone inhibits the reaction [1-Methyl-4-phenylpyridinium results in increased expression of CYBB mRNA] (PMID 18643790)
- Edaravone inhibits the reaction [Valproic Acid results in decreased activity of F3 protein] (PMID 25304967)
- Edaravone promotes the reaction [Carbon Monoxide results in increased expression of HMOX1 protein] (PMID 25348283)
- Edaravone promotes the reaction [[Pilocarpine co-treated with Lithium] results in increased expression of HSPA5 protein] (PMID 21429313)
- Edaravone inhibits the reaction [lipopolysaccharide, Escherichia coli O111 B4 results in increased expression of IFNG mRNA] (PMID 12954792)
- Edaravone inhibits the reaction [Lipopolysaccharides results in increased expression of IFNG protein] (PMID 15629513)
- Edaravone inhibits the reaction [Carbon Tetrachloride results in increased expression of IL10 mRNA] (PMID 14567445)
- Edaravone inhibits the reaction [lipopolysaccharide, Escherichia coli O111 B4 results in increased expression of IL10 mRNA] (PMID 12954792)
- Edaravone inhibits the reaction [IL1B protein results in increased expression of NOS2 mRNA] (PMID 18078833)
- Edaravone inhibits the reaction [[IL1B protein results in increased expression of NOS2 protein] which results in increased chemical synthesis of Nitric Oxide] (PMID 18078833)
- Edaravone inhibits the reaction [IL1B protein results in increased localization of and results in increased activity of RELA protein] (PMID 18078833)
- Edaravone inhibits the reaction [Lipopolysaccharides results in increased expression of IL1B protein] (PMID 15629513)
- Edaravone inhibits the reaction [Oxygen deficiency results in increased expression of and results in increased secretion of IL1B protein] (PMID 18803305)
- Edaravone inhibits the reaction [SDC2 protein results in increased expression of and results in increased secretion of IL1B protein] (PMID 18803305)
- Edaravone inhibits the reaction [Carbon Tetrachloride results in increased expression of IL4 mRNA] (PMID 14567445)
- Edaravone inhibits the reaction [Carbon Tetrachloride results in increased expression of IL6 mRNA] (PMID 14567445)
- Edaravone inhibits the reaction [lipopolysaccharide, Escherichia coli O111 B4 results in increased expression of IL6 mRNA] (PMID 12954792)
- Edaravone inhibits the reaction [lipopolysaccharide, Escherichia coli O111 B4 results in increased expression of IL6 protein] (PMID 12954792)
- Edaravone inhibits the reaction [Paraquat results in increased expression of IL6 protein] (PMID 21040696)
- Edaravone promotes the reaction [Taurocholic Acid results in increased expression of IL6 mRNA] (PMID 20035747)
- Edaravone inhibits the reaction [Paraquat results in increased expression of MMP2 mRNA] (PMID 21040696)
- Edaravone inhibits the reaction [PLAT protein results in increased expression of and results in increased activity of MMP9 protein] (PMID 19095969)
- Edaravone inhibits the reaction [PLAT protein results in increased expression of MMP9 mRNA] (PMID 19095969)
- Edaravone inhibits the reaction [Taurocholic Acid results in increased activity of MPO protein] (PMID 20035747)
- Edaravone inhibits the reaction [1-Methyl-4-phenylpyridinium results in increased expression of NCF1 mRNA] (PMID 18643790)
- Edaravone inhibits the reaction [Rotenone results in decreased expression of NDUFS1 mRNA] (PMID 27108097)
- Edaravone inhibits the reaction [Rotenone results in decreased expression of NDUFS4 mRNA] (PMID 27108097)
- [Edaravone co-treated with Chlorpyrifos] results in increased expression of NFE2L2 protein (PMID 30758894)
- Edaravone promotes the reaction [Carbon Monoxide results in increased expression of NFE2L2 protein] (PMID 25348283)
- Edaravone inhibits the reaction [Pilocarpine results in increased expression of NOS1 protein] (PMID 18672383)
- Edaravone inhibits the reaction [Lipopolysaccharides results in increased expression of NOS2 mRNA] (PMID 15629513)
- Edaravone inhibits the reaction [Lipopolysaccharides results in increased expression of NOS2 protein] (PMID 15629513)
- Edaravone inhibits the reaction [Pilocarpine results in increased expression of NOS2 protein] (PMID 18672383)
- Edaravone inhibits the reaction [Valproic Acid results in increased activity of PEPD protein] (PMID 34309930)
- Edaravone inhibits the reaction [PLAT protein results in increased activity of RELA protein] (PMID 19095969)
- Edaravone inhibits the reaction [Valproic Acid results in decreased activity of PON1 protein] (PMID 34309930)
- Edaravone inhibits the reaction [Rotenone results in decreased expression of PPARGC1A mRNA] (PMID 30240821)
- Edaravone inhibits the reaction [PRNP protein alternative form results in decreased activity of SOD1 protein] (PMID 20806394)
- Edaravone inhibits the reaction [PRNP protein alternative form results in decreased activity of SOD2 protein] (PMID 20806394)
- Edaravone inhibits the reaction [SDC2 protein promotes the reaction [Oxygen deficiency results in increased abundance of Reactive Oxygen Species]] (PMID 18803305)
- Edaravone inhibits the reaction [SDC2 protein results in increased expression of and results in increased secretion of TNF protein] (PMID 18803305)
- Edaravone inhibits the reaction [Paraquat results in increased expression of TGFB1 mRNA] (PMID 21040696)
- Edaravone inhibits the reaction [Rotenone results in decreased expression of TH protein] (PMID 27108097)
- Edaravone inhibits the reaction [Paraquat results in increased expression of TIMP1 mRNA] (PMID 21040696)
- Edaravone inhibits the reaction [Carbon Tetrachloride results in increased expression of TNF mRNA] (PMID 14567445)
- Edaravone inhibits the reaction [lipopolysaccharide, Escherichia coli O111 B4 results in increased expression of TNF mRNA] (PMID 12954792)
- Edaravone inhibits the reaction [lipopolysaccharide, Escherichia coli O111 B4 results in increased expression of TNF protein] (PMID 12954792)
- Edaravone inhibits the reaction [Lipopolysaccharides results in increased expression of TNF protein] (PMID 15629513)
- Edaravone inhibits the reaction [Oxygen deficiency results in increased expression of and results in increased secretion of TNF protein] (PMID 18803305)
- Edaravone inhibits the reaction [Paraquat results in increased expression of TNF protein] (PMID 21040696)
- Edaravone promotes the reaction [Taurocholic Acid results in increased expression of TNF mRNA] (PMID 20035747)
- Edaravone inhibits the reaction [Isoproterenol results in increased expression of UCP2 mRNA] (PMID 16580698)
- Edaravone inhibits the reaction [Isoproterenol results in increased expression of UCP2 protein] (PMID 16580698)
- Edaravone inhibits the reaction [domoic acid results in increased expression of WDR35 protein] (PMID 23289926)
- Edaravone inhibits the reaction [Valproic Acid results in increased activity of XDH protein] (PMID 34309930)

Effects on cell and tissue processes:
- Edaravone inhibits the reaction [Valproic Acid results in increased alkaline phosphatase activity], in Intestine, Small (PMID 25304967)
- Edaravone inhibits the reaction [Carbon Monoxide results in increased apoptotic chromosome condensation], in Brain (PMID 25348283)
- Edaravone inhibits the reaction [Valproic Acid results in increased arginase activity], in Lung (PMID 34309930)
- Edaravone inhibits the reaction [Valproic Acid results in decreased carbonate dehydratase activity], in Lung (PMID 34309930)
- Edaravone inhibits the reaction [Chlorpyrifos results in decreased cellular metabolic process], in PC12 Cells (PMID 30758894)
- NFE2L2 protein affects the reaction [Edaravone inhibits the reaction [Chlorpyrifos results in decreased cellular metabolic process]], in PC12 Cells (PMID 30758894)
- Edaravone inhibits the reaction [[Valproic Acid results in increased collagen fibril organization] which results in increased abundance of Hydroxyproline], in Lung (PMID 34309930)
- Edaravone inhibits the reaction [Rotenone affects glutathione metabolic process], in Pars Compacta (PMID 27108097)
- Edaravone inhibits the reaction [[Rotenone affects glutathione metabolic process] which results in decreased abundance of Glutathione], in Pars Compacta (PMID 27108097)
- Edaravone inhibits the reaction [[Valproic Acid affects glutathione metabolic process] which results in decreased abundance of Glutathione], in Lung (PMID 34309930)
- Edaravone inhibits the reaction [Valproic Acid results in decreased glutathione peroxidase activity], in Lung (PMID 34309930)
- Edaravone inhibits the reaction [Valproic Acid results in decreased glutathione transferase activity], in Intestine, Small (PMID 25304967)
- Edaravone inhibits the reaction [[Valproic Acid affects glycoprotein metabolic process] which results in increased abundance of Fucose], in Lung (PMID 34309930)
- Edaravone inhibits the reaction [[Valproic Acid affects glycoprotein metabolic process] which results in increased abundance of Hexosamines], in Lung (PMID 34309930)
- Edaravone inhibits the reaction [[Valproic Acid affects glycoprotein metabolic process] which results in increased abundance of Hexoses], in Lung (PMID 34309930)
- Edaravone inhibits the reaction [Valproic Acid results in increased lactate dehydrogenase activity], in Lung (PMID 34309930)
- Edaravone inhibits the reaction [Chlorpyrifos results in increased lipid catabolic process], in PC12 Cells (PMID 30758894)
- Edaravone inhibits the reaction [[Valproic Acid affects lipid catabolic process] which results in increased abundance of Malondialdehyde], in Lung (PMID 34309930)
- NFE2L2 protein affects the reaction [Edaravone inhibits the reaction [Chlorpyrifos results in increased lipid catabolic process]], in PC12 Cells (PMID 30758894)
- Edaravone inhibits the reaction [APP protein modified form results in increased lipid oxidation], in Hippocampus, Neurons, Cells, Cultured (PMID 26111763)
- Edaravone inhibits the reaction [[APP protein modified form results in increased lipid oxidation] which results in increased abundance of Malondialdehyde], in Hippocampus, Neurons, Cells, Cultured (PMID 26111763)
- Edaravone inhibits the reaction [[Valproic Acid results in increased lipid oxidation] which results in increased abundance of Malondialdehyde], in Intestine, Small (PMID 25304967)
- Edaravone inhibits the reaction [Rotenone promotes the reaction [Apomorphine results in increased musculoskeletal movement]] (PMID 27108097)
- Edaravone inhibits the reaction [[Valproic Acid affects N-acetylneuraminate metabolic process] which results in increased abundance of N-Acetylneuraminic Acid], in Intestine, Small (PMID 25304967)
- Edaravone inhibits the reaction [[Valproic Acid affects nitric oxide metabolic process] which results in increased abundance of Nitric Oxide], in Lung (PMID 34309930)
- Edaravone inhibits the reaction [Carbon Monoxide results in increased nuclear fragmentation involved in apoptotic nuclear change], in Brain (PMID 25348283)
- Edaravone inhibits the reaction [Paraquat results in increased positive regulation of apoptotic process], in Cells (PMID 25947082)
- Edaravone inhibits the reaction [APP protein modified form results in decreased positive regulation of glutathione peroxidase activity], in Hippocampus, Neurons, Cells, Cultured (PMID 26111763)
- Edaravone inhibits the reaction [Carbon Monoxide results in increased positive regulation of neuron apoptotic process], in Neocortex (PMID 25348283)
- Edaravone inhibits the reaction [Carbon Monoxide results in increased positive regulation of neuron apoptotic process], in Hippocampus (PMID 25348283)
- Edaravone inhibits the reaction [Carbon Monoxide results in increased positive regulation of neuron apoptotic process], in Corpus Striatum (PMID 25348283)
- Edaravone inhibits the reaction [Rotenone results in increased positive regulation of neuron apoptotic process], in Pars Compacta (PMID 27108097)
- Edaravone inhibits the reaction [APP protein modified form results in increased positive regulation of reactive oxygen species biosynthetic process], in Hippocampus, Neurons, Cells, Cultured (PMID 26111763)
- Edaravone inhibits the reaction [APP protein modified form results in decreased positive regulation of superoxide dismutase activity], in Hippocampus, Neurons, Cells, Cultured (PMID 26111763)
- Edaravone inhibits the reaction [Rotenone results in decreased positive regulation of superoxide dismutase activity], in Pars Compacta (PMID 27108097)
- Edaravone inhibits the reaction [Valproic Acid results in increased protein oxidation], in Lung (PMID 34309930)
- Edaravone inhibits the reaction [Chlorpyrifos results in increased reactive oxygen species biosynthetic process], in PC12 Cells (PMID 30758894)
- NFE2L2 protein affects the reaction [Edaravone inhibits the reaction [Chlorpyrifos results in increased reactive oxygen species biosynthetic process]], in PC12 Cells (PMID 30758894)
- Edaravone inhibits the reaction [[Valproic Acid affects reactive oxygen species metabolic process] which results in increased abundance of Reactive Oxygen Species], in Lung (PMID 34309930)
- Edaravone inhibits the reaction [Chlorpyrifos results in decreased superoxide dismutase activity], in PC12 Cells (PMID 30758894)
- Edaravone inhibits the reaction [Valproic Acid results in decreased superoxide dismutase activity], in Lung (PMID 34309930)
- NFE2L2 protein affects the reaction [Edaravone inhibits the reaction [Chlorpyrifos results in decreased superoxide dismutase activity]], in PC12 Cells (PMID 30758894)
